15,16-epoxydolabrene (cpd32788) in ModelSEED biochemistry

formula C20H32O, charge 0, mass 288.472; SMILES C=C1CCC[C@H]2[C@]3(C)CC[C@](C)(C4CO4)C[C@H]3CC[C@]12C; InChIKey MDUIQYUVECBDRX-LBNFNQNDSA-N

Synonyms: (2Xi)-2-[(2S,4aR,4bS,8aS,10aR)-2,4a,8a-trimethyl-8-methylenetetradecahydrophenanthren-2-yl]oxirane; epoxydolabrene

MetaCyc CPD-21266; ChEBI 141821

Formed in:
- O2 + Reduced flavin + (4aS,4bR,7S,8aR,10aS)-7-ethenyl-4b,7,10a-trimethyl-1-methylidene-decahydrophenanthrene <=> H2O + H+ + Flavin + 15,16-epoxydolabrene (rxn46050)
- O2 + (4aS,4bR,7S,8aR,10aS)-7-ethenyl-4b,7,10a-trimethyl-1-methylidene-decahydrophenanthrene + reduced [NADPH--hemoprotein reductase] <=> H2O + H+ + 15,16-epoxydolabrene + oxidized [NADPH--hemoprotein reductase] (rxn54301)
Consumed in:
- O2 + Reduced flavin + 15,16-epoxydolabrene <=> H2O + H+ + Flavin + 3beta-hydroxy-15,16-epoxydolabrene (rxn43681, EC 1.14.14.cd)
- O2 + 15,16-epoxydolabrene + reduced [NADPH--hemoprotein reductase] <=> H2O + H+ + 3beta-hydroxy-15,16-epoxydolabrene + oxidized [NADPH--hemoprotein reductase] (rxn54302)